MicroRNA (miRNA) pathway
Retinal miRNA Functions in Health and Disease. Marta Zuzic, et al. Genes (Basel). 2019 May;10(5):377. PMC6562649, Figure 1

MicroRNA (miRNA) pathway. miRNA biogenesis starts in the nucleus where partially self-complementary RNA polymerase II or III transcripts from a miRNA gene or from an intronic region assemble into a hairpin-like structure known as primary (pri)-miRNA. Pri-miRNAs are cleaved by the DiGeorge Critical Region 8 (Dgcr8)/Drosha complex and transported to the cytoplasm via Exportin 5. In the cytoplasm, pre-miRNAs are cleaved by the Dicer/HIV-1 TAR RNA binding protein (TRBP) nuclease complex, thereby giving rise to a miRNA duplex. This duplex is then loaded onto the Argonaute (AGO) protein, a component of the RNA-induced silencing complex (RISC), where one of the two strands is discarded while the other serves to search complementary transcripts. Targets bound by miRNAs exhibit reduced translational efficiency, mainly as a consequence of mRNA cleavage or deadenylation. The miRNA pathway can be modulated by introducing miRNA mimics (green) or miRNA inhibitors (red). shRNA is small hairpin RNA.
